Schematic diagram depicting the activation of lipA expression by the Gac-Rsm system in P
The Two-Component GacS-GacA System Activates lipA Translation by RsmE but Not RsmA in Pseudomonas protegens Pf-5. Daiming Zha, et al. Appl Environ Microbiol. 2014 Nov;80(21):6627-6637. PMC4249036, F8

Schematic diagram depicting the activation of lipA expression by the Gac-Rsm system in P. protegens Pf-5. Transcription of three sRNAs (RsmX, RsmY, and RsmZ) depends on the presence of GacA. The function of sRNAs is to relieve translational repression of two RNA-binding proteins, RsmA and RsmE. RsmA mainly activates lipA translation by inhibiting rsmE translation, but it also represses lipA transcription via an unknown pathway. However, RsmE inhibits lipA translation by binding to the SD sequence of lipA mRNA. Among these regulatory pathways, the RsmE-mediated pathway plays a major role in the regulation of lipA expression. Solid line, direct regulation; dotted line, indirect regulation; double line, physical interaction; arrow, positive effect; bar, negative effect.
